trans-zeatin-7-N-glucoside (cpd24522) in ModelSEED biochemistry

formula C16H23N5O6, charge 0, mass 381.0; SMILES C/C(=C/CNc1ncnc2ncn([C@H]3O[C@H](CO)[C@@H](O)[C@H](O)[C@H]3O)c12)CO; InChIKey HTDHRCLVWUEXIS-SBQJELAYSA-N

MetaCyc CPD-4612

Formed in:
- Zeatin + UDP-GLUCOSE <=> UDP + H+ + trans-zeatin-7-N-glucoside (rxn23976, EC 2.4.1.-)
- UDP-glucose + Zeatin <=> UDP + H+ + trans-zeatin-7-N-glucoside (rxn23977, EC 2.4.1.-)